MNXR201189: reaction in the MetaNetX namespace

Reaction: S-adenosyl-L-homocysteine + H(+) + scoparone = S-adenosyl-L-methionine + scopoletin
Mass and charge balanced.

The same reaction in each source database:
- Rhea 68956: scopoletin + S-adenosyl-L-methionine = scoparone + S-adenosyl-L-homocysteine + H(+)
